# ydjK

Organism: Bacillus subtilis 168
Source: DBTBS 4.1

Genes
Genes Synonyms Direction Genome position Function COG ID
ydjK iolT + 675990..677411

 

Operon evidence: Northern blotting (1.7 kb transcript)
Reference: Yoshida K, et al. (2002), Genbank AB007638

Promoters

Binding factor Regulation Location Absolute position Binding seq.(cis-element) Experimental evidence
IolR Negative -2:+87 676152..676240 TCAGATATAACAAAAATGTCACTATAACATCACTACAATTGAACTATTAAGTGACTAATAAATACCAAATGAACGAGGTTATGCACAAA Yoshida K, et al. (2002): NB PE FT
SigA Promoter -41:+5 676113..676158 TTTATATTGACTGAAAGCGTTTTTATAATTATGATAATATCAGATA Yoshida K, et al. (2002): NB PE FT

Terminator

Terminator sequence Absolute position Position from stop codon Free energy [kcal/mol] Downstream of
AAGAATCCGCACCCGAGTGCGGATTCTTTTTGGTTTCA
     >>>>>>>    <<<<<<<
677876..677893
465..482
-13.4
ydjK
